Text mining of the figure suggests these Homo sapiens genes: CCNG1, CCNG2, EPHB2, MAPK1, MAPK3, PIK3CA, PIK3CB, PIK3CD, PIK3CG, PIK3R3, PIK3R4, PIK3R5, PIK3R6, PIK3R1, PIK3R2, CRK, MAPK14, AIMP2, GRAP2, AHSA1, POLDIP2, MAPK11, MAPK12, MAPK13, MAPK8, MAPK9, MAPK10, KEAP1, GABPA, NFE2L2, MAF, MAFA, MAFB, MAFF, MAFG, MAFK

Caption: The antioxidant enzyme network is upregulated through the EGCG-induced Nrf2-ARE signaling pathway. This activation stimulates the transcription of several enzymatic antioxidants via the Nrf2 transcription factor. Keap1 is an Nrf2 cytosolic suppressor that prevents the translocation of Nrf2 to the nucleus. GSH is presumed to be associated with oxidized or some other active EGCG (EGCG*) forms, therefore, reducing cells' GSH amount might cause distraction of redox status with following stimulation of upregulation kinases. Comprising PI3K, PKC, and MAPKs, such as JNK and ERK lead to Nrf2 phosphorylation activation. Otherwise, Cysteine residues exist in Keap1 and may interact directly with some reaction forms of EGCG (EGCG*), therefore upregulating Nrf2 separation. Similarly, auto-oxidation of the EGCG-generated ROS regulates the phosphatization of Nrf2 not only by stimulating induced kinases or oxidizing Keap1 cysteine thiol. Mutual action can enable the Nrf2 nuclear translocation. Finally, Nrf2 forms a heterodimer with small Maf in the nucleus that binds to ARE or EpRE to regulate the antioxidant enzyme network. The figure is generated with BioRender.com
Paper: Green tea polyphenol epigallocatechin-3-gallate mediates an antioxidant response via Nrf2 pathway in heat-stressed poultry: A review. Ibrar Muhammad Khan, et al. Poult Sci. 2025 May;104(5). PMC11995091, F4
Pathway figure: Antioxidant enzyme network is upregulated through the EGCG-induced Nrf2-ARE signaling pathway
